Tapbpl: innate immunity interactions
Curated in InnateDB. Organism: Mus musculus.

- Tapbpl interacts with Irf8 (physical association; Tapbpl dna). chromatin immunoprecipitation array, macrophage, ascites, PMID 21731497